A compound

## Reactions
3beta-Hydroxy-4beta-formyl-4alpha-methylsteroid + NADH + H+ + Oxygen <=> this compound + NAD+ + H2O (R12359, EC 1.14.13.246)
3beta-Hydroxy-4,4-dimethylsteroid + 3 NADH + 3 H+ + 3 Oxygen <=> this compound + 3 NAD+ + 4 H2O (R12360, EC 1.14.13.246)
this compound + NAD+ <=> 4alpha-Methyl-3-oxosteroid + NADH + CO2 + H+ (R12361, EC 1.1.1.417)
this compound + NADP+ <=> 4alpha-Methyl-3-oxosteroid + NADPH + CO2 + H+ (R12362, EC 1.1.1.417)

This compound is 3beta-Hydroxy-4alpha-methylsteroid-4beta-carboxylate.
KEGG compound C22106
